Curated chemical-gene interactions, Comparative Toxicogenomics Database
Organism: Homo sapiens

Effects on cell and tissue processes:
- the compound results in increased cellular response to DNA damage stimulus, in Spleen, Lymphocytes, Cell Line (PMID 19591892)
- the compound results in increased cellular response to DNA damage stimulus, in Hep G2 Cells (PMID 19591892)
- the compound affects regulation of cellular metabolic process, in Hep G2 Cells (PMID 28965233)

Compound: dimethenamid (MeSH C120861)
